competence protein ComGA
KEGG ortholog K02243
Symbol: comGA

Functional classification:
- KEGG Orthology (KO) > Brite Hierarchies > Protein families: signaling and cellular processes > Secretion system
- Secretion system > Type II secretion system > Competence-related DNA transformation transporter (DNA-T) core components

Genes in model organisms:
- Bacillus subtilis subsp. subtilis 168: comGA

Cross-references:
- COG: COG2804
- TC: 3.A.14.1

References:
- Albano M et al. Nucleotide sequence and genetic organization of the Bacillus subtilis comG operon. J Bacteriol 171:5386-404 (1989) PMID:2507524
- Chung YS and Dubnau D. All seven comG open reading frames are required for DNA binding during transformation of competent Bacillus subtilis. J Bacteriol 180:41-5 (1998) PMID:9422590
